Benzoxazinoid biosynthesis in Thermotoga sp. RQ7
Subsystem of Gautam2020-Metabolic network of Thermotoga sp. Strain RQ7 (BioModels BIOMD0000001092), a genome-scale metabolic model of Thermotoga sp. RQ7. It holds 1 reaction and 1 gene.
The model assigns no subsystems; reactions are grouped by the KEGG pathway of their KEGG reaction, so a group may be only a fragment of its pathway.

1. Tryptophan synthase (indoleglycerol phosphate) (TRPS3), EC 4.1.2.8, 4.2.1.20
   C'-(3-Indolyl)-glycerol 3-phosphate -> Glyceraldehyde3_phosphate + Indole  (cytosol)
   Genes: TRQ7_RS04225
   Rhea 14082, 14081; KEGG R02340; MetaNetX MNXR99889